two linked disacharide tetrapeptide murein units (uncrosslinked, middle of chain) (cpd15505) in ModelSEED biochemistry

formula C74H116N14O41, charge -4, mass 1838.0; SMILES CC(=O)N[C@@H]1[C@@H](O[C@H](C)C(=O)N[C@@H](C)C(=O)N[C@H](CCC(=O)N[C@@H](CCC[C@@H]([NH3+])C(=O)[O-])C(=O)N[C@H](C)C(=O)[O-])C(=O)[O-])[C@H](O[C@@H]2O[C@H](CO)[C@@H](OC3O[C@H](CO)[C@@H](O[C@@H]4O[C@H](CO)[C@@H](O)[C@H](O)[C@H]4NC(C)=O)[C@H](O[C@H](C)C(=O)N[C@@H](C)C(=O)N[C@H](CCC(=O)N[C@@H](CCC[C@@H]([NH3+])C(=O)[O-])C(=O)N[C@H](C)C(=O)[O-])C(=O)[O-])[C@H]3NC(C)=O)[C@H](O)[C@H]2NC(C)=O)[C@@H](CO)O[C@@H]1O; InChIKey ISMLKUXHUYSTPY-SQRJUPOGSA-J

Synonyms: [N-acetylglucosamine-N-acetylmuramoyl-L-alanyl-gamma-D-glutamyl-meso-2,6-diaminopimeloyl-D-alanine]2; a peptidoglycan dimer with tetrapeptide stems (meso-diaminopimelate containing); peptidoglycan dimer with tetrapeptide stems (meso-diaminopimelate containing)

MetaCyc CPD0-2269; BiGG murein4p4p

Formed in:
- H2O + two linked disacharide pentapeptide and tetrapeptide murein units (uncrosslinked, middle of chain) <=> D-Alanine + two linked disacharide tetrapeptide murein units (uncrosslinked, middle of chain) (rxn08893, EC 3.4.16.4)
- 2 H2O + two disacharide linked murein units, tetrapeptide corsslinked tetrapeptide (A2pm->D-ala) (middle of chain) <=> two linked disacharide tetrapeptide murein units (uncrosslinked, middle of chain) (rxn08895)
Consumed in:
- H2O + two linked disacharide tetrapeptide murein units (uncrosslinked, middle of chain) <=> D-Alanine + two linked disacharide tetrapeptide and tripeptide murein units (uncrosslinked, middle of chain) (rxn08927, EC 3.4.17.13)
- two linked disacharide tetrapeptide murein units (uncrosslinked, middle of chain) <=> 2 N-Acetyl-D-glucosamine(anhydrous)N-Acetylmuramyl-tetrapeptide (rxn08937)